IMP biosynthesis via salvage pathway in Escherichia coli O157:H7

Class: Purine metabolism

Sub-pathway: IMP from inosine
Step 1 of 1: Guanosine-inosine kinase, gene gsk (Z0596), UniProt P0AEW8, EC 2.7.1.73
  guanosine + ATP = GMP + ADP + H(+) [RHEA:27710]
  inosine + ATP = IMP + ADP + H(+) [RHEA:21140]
  Cofactors: Mg(2+)
  Function: Catalyzes the phosphorylation of guanosine and inosine to GMP and IMP, respectively.
  Evidence for the pathway: by sequence model
